alpha-1,3-glucosyltransferase
KEGG ortholog K03848
Symbol: ALG6
EC: 2.4.1.267

[Reactions catalysed]
Dolichyl D-glucosyl phosphate + G00007 <=> Dolichyl phosphate + G10598 (R06262)

[Pathways]
N-Glycan biosynthesis (map00510)
Metabolic pathways (map01100)

[Modules]
N-glycan precursor biosynthesis (M00055)

[Diseases]
Congenital disorders of glycosylation type I (H00118)

[Functional classification]
KEGG Orthology (KO) > Brite Hierarchies > Protein families: metabolism > Glycosyltransferases
Enzymes > 2. Transferases > 2.4  Glycosyltransferases > 2.4.1  Hexosyltransferases > 2.4.1.267  dolichyl-P-Glc:Man9GlcNAc2-PP-dolichol alpha-1,3-glucosyltransferase
Glycosyltransferases > N-Glycan biosynthesis > Dol-linked oligosaccharide

[Genes in model organisms]
Homo sapiens (human): ALG6
Mus musculus (house mouse): Alg6
Drosophila melanogaster (fruit fly): gny
Caenorhabditis elegans (nematode): algn-6
Saccharomyces cerevisiae (budding yeast): ALG6
Arabidopsis thaliana (thale cress): AT5G38460
Rattus norvegicus (rat): Alg6
Danio rerio (zebrafish): alg6
Schizosaccharomyces pombe (fission yeast): alg6
Oryza sativa japonica (Japanese rice): 4342475

[Cross-references]
CAZy: GT57

[References]
Reiss G et al. Isolation of the ALG6 locus of Saccharomyces cerevisiae required for glucosylation in the N-linked glycosylation pathway. Glycobiology 6:493-8 (1996) PMID:8877369
